# 7,8-Dihydromonapterin
KEGG compound C21008

[Properties]
- Formula: C9H13N5O4
- Exact mass: 255.0968
- Mol weight: 255.23

[Reactions]
- 5,6,7,8-Tetrahydromonapterin + NADP+ <=> 7,8-Dihydromonapterin + NADPH + H+ (R11019, EC 1.5.1.50)
- 7,8-Dihydroneopterin <=> 7,8-Dihydromonapterin (R11073, EC 5.1.99.8)

[Pathways]
- Folate biosynthesis (map00790)

[Cross-references]
- PubChem: 254741466
- PDB-CCD: NPR[PDBj]
